Reaction: ATP + Coenzyme A + Arachidonate <-> Diphosphate + AMP + Arachidonyl-CoA (SABIO-RK)

Rattus norvegicus: long-chain-fatty-acid---CoA ligase (EC 6.2.1.3).
  Coenzyme A + Arachidonate + ATP => Arachidonyl-CoA + Diphosphate + AMP; rate law Michaelis-Menten; recombinant; 37 °C; concentration(Coenzyme A) 0.0006 M, concentration(ATP) 0.01 M, concentration(Arachidonate) 2.5e-06 to 0.0001 M, Km(Arachidonate) 7.3e-06 ± 8e-07 M, Vmax 0.02908 ± 0.0008 mol s^-1 g^-1, concentration(Mg2+) 0.015 M
Rattus norvegicus: long-chain-fatty-acid---CoA ligase (EC 6.2.1.3), Acsl4 (O35547). Source: Long-chain acyl-CoA synthetase isoforms differ in preferences for eicosanoid species and long-chain fatty acids (PMID 28209804).
  ATP + Arachidonate + Coenzyme A => Diphosphate + Arachidonyl-CoA + AMP; cofactor Mg2+; rate law Michaelis-Menten; recombinant; 37 °C; concentration(Arachidonate) 2.5e-06 to 0.0001 M, Vmax 0.1197 ± 0.003817 mol s^-1 g^-1, concentration(Mg2+) 0.015 M, concentration(ATP) 0.01 M, concentration(Coenzyme A) 0.0006 M, Km(Arachidonate) 1.14e-05 ± 1.3e-06 M
  Coenzyme A + Arachidonate + ATP => AMP + Arachidonyl-CoA + Diphosphate; cofactor Mg2+; rate law Michaelis-Menten; recombinant; 37 °C; concentration(Arachidonate) 2.5e-06 to 0.0001 M, concentration(Mg2+) 0.015 M, Km(Arachidonate) 7.5e-06 ± 7e-07 M, Vmax 0.07232 ± 0.0017 mol s^-1 g^-1, concentration(Coenzyme A) 0.0006 M, concentration(ATP) 0.01 M
Rattus norvegicus: long-chain-fatty-acid---CoA ligase (EC 6.2.1.3), Acsl5 (O88813). Source: Long-chain acyl-CoA synthetase isoforms differ in preferences for eicosanoid species and long-chain fatty acids (PMID 28209804).
  ATP + Arachidonate + Coenzyme A => Arachidonyl-CoA + Diphosphate + AMP; cofactor Mg2+; rate law Michaelis-Menten; recombinant; 37 °C; concentration(Coenzyme A) 0.0006 M, concentration(ATP) 0.01 M, Km(Arachidonate) 1.8e-06 ± 3e-07 M, concentration(Mg2+) 0.015 M, Vmax 0.03133 ± 0.0008167 mol s^-1 g^-1, concentration(Arachidonate) 2.5e-06 to 0.0001 M
Rattus norvegicus: long-chain-fatty-acid---CoA ligase (EC 6.2.1.3), Acsl1 (P18163). Source: Long-chain acyl-CoA synthetase isoforms differ in preferences for eicosanoid species and long-chain fatty acids (PMID 28209804).
  Coenzyme A + ATP + Arachidonate => Arachidonyl-CoA + AMP + Diphosphate; cofactor Mg2+; rate law Michaelis-Menten; recombinant; 37 °C; concentration(Arachidonate) 2.5e-06 to 0.0001 M, Km(Arachidonate) 6.3e-06 ± 8e-07 M, Vmax 0.05605 ± 0.001733 mol s^-1 g^-1, concentration(Coenzyme A) 0.0006 M, concentration(ATP) 0.01 M, concentration(Mg2+) 0.015 M
Rattus norvegicus: long-chain-fatty-acid---CoA ligase (EC 6.2.1.3), Acsl6 (P33124). Source: Characterization of recombinant long-chain rat acyl-CoA synthetase isoforms 3 and 6: identification of a novel variant of isoform 6 (PMID 15683247).
  Coenzyme A + Arachidonate + ATP => Diphosphate + Arachidonyl-CoA + AMP; tissue brain; cofactor Mg2+; recombinant; 37 °C; concentration(ATP) 0.01 M, concentration(Mg2+) 0.008 M, concentration(unknown compound) 0.002 mg/ml, Vmax 2.317e-06 mol s^-1 g^-1, concentration(Coenzyme A) 0.00025 M, Km(Arachidonate) 9.7e-06 M, Vmax/Km(Arachidonate) 0.2333 l g^-1 s^-1
  Arachidonate + ATP + Coenzyme A => Diphosphate + Arachidonyl-CoA + AMP; tissue brain; cofactor Mg2+; recombinant; 37 °C; concentration(unknown compound) 0.001 mg/ml, Vmax 2.02e-05 mol s^-1 g^-1, Vmax/Km(Arachidonate) 3.1 l g^-1 s^-1, concentration(Coenzyme A) 0.00025 M, concentration(Mg2+) 0.008 M, Km(Arachidonate) 6.5e-06 M, concentration(ATP) 0.01 M
Rattus norvegicus: long-chain-fatty-acid---CoA ligase (EC 6.2.1.3), Acsl6 (P33124). Source: Long-chain acyl-CoA synthetase isoforms differ in preferences for eicosanoid species and long-chain fatty acids (PMID 28209804).
  Arachidonate + Coenzyme A + ATP => Arachidonyl-CoA + Diphosphate + AMP; cofactor Mg2+; rate law Michaelis-Menten; recombinant; 37 °C; concentration(Arachidonate) 2.5e-06 to 0.0001 M, concentration(ATP) 0.01 M, concentration(Mg2+) 0.015 M, concentration(Coenzyme A) 0.0006 M, Km(Arachidonate) 2.9e-06 ± 6e-07 M, Vmax 0.02803 ± 0.00115 mol s^-1 g^-1
Rattus norvegicus: long-chain-fatty-acid---CoA ligase (EC 6.2.1.3), Acsl3 (Q63151). Source: Characterization of recombinant long-chain rat acyl-CoA synthetase isoforms 3 and 6: identification of a novel variant of isoform 6 (PMID 15683247).
  ATP + Coenzyme A + Arachidonate => Diphosphate + AMP + Arachidonyl-CoA; tissue brain; cofactor Mg2+; recombinant; 37 °C; concentration(Mg2+) 0.008 M, concentration(Coenzyme A) 0.00025 M, Vmax/Km(Arachidonate) 7.533 l g^-1 s^-1, concentration(unknown compound) 0.0005 mg/ml, Vmax 6.703e-05 mol s^-1 g^-1, Km(Arachidonate) 8.9e-06 M, concentration(ATP) 0.01 M
Rattus norvegicus: long-chain-fatty-acid---CoA ligase (EC 6.2.1.3), Acsl3 (Q63151). Source: Long-chain acyl-CoA synthetase isoforms differ in preferences for eicosanoid species and long-chain fatty acids (PMID 28209804).
  Arachidonate + Coenzyme A + ATP => Arachidonyl-CoA + AMP + Diphosphate; cofactor Mg2+; rate law Michaelis-Menten; recombinant; 37 °C; Vmax 0.04378 ± 0.0007333 mol s^-1 g^-1, concentration(Coenzyme A) 0.0006 M, concentration(ATP) 0.01 M, concentration(Mg2+) 0.015 M, Km(Arachidonate) 4.3e-06 ± 3e-07 M, concentration(Arachidonate) 2.5e-06 to 0.0001 M